Curated chemical-gene interactions, Comparative Toxicogenomics Database
Organism: Homo sapiens

The compound results in increased expression of mRNA:
- CYP1A1, CYP1A2, CYP1B1 (PMID 19828881)
- MIR335 (PMID 22034498)

The compound results in increased activity of protein:
- AHR (PMID 10822009)
- CYP1A1 (PMID 1329656)

The compound results in increased expression of protein:
- CDKN1A (PMID 12203118)
- CYP1A1 (PMID 15026081)

The compound results in decreased expression of mRNA:
- SOX4 (PMID 22034498)

The compound results in decreased expression of protein:
- SOX4 (PMID 22034498)

Interactions in context:
- the compound binds to and results in increased activity of AHR protein (PMID 16972788, 8390116)
- the compound inhibits the reaction [Tetrachlorodibenzodioxin results in increased localization of and results in increased activity of AHR protein] (PMID 1329656, 8390116)
- the compound promotes the reaction [AHR protein binds to CYP1A1 promoter] (PMID 16972788)
- AHR mRNA affects the susceptibility to the compound (PMID 19447902)
- AHR protein promotes the reaction [the compound results in decreased expression of SOX4 mRNA] (PMID 22034498)
- AHR protein promotes the reaction [the compound results in decreased expression of SOX4 protein] (PMID 22034498)
- AHR protein promotes the reaction [the compound results in increased expression of MIR335 mRNA] (PMID 22034498)
- Dihydrotestosterone inhibits the reaction [the compound results in increased activity of AHR protein] (PMID 15026081)
- Estradiol inhibits the reaction [the compound results in increased activity of AHR protein] (PMID 15026081)
- the compound inhibits the reaction [Dihydrotestosterone results in increased activity of AR protein] (PMID 15026081)
- the compound inhibits the reaction [Dihydrotestosterone results in increased expression of AR protein] (PMID 15026081)
- the compound inhibits the reaction [Estradiol results in increased activity of AR protein] (PMID 15026081)
- the compound promotes the reaction [ARNT protein binds to CYP1A1 promoter] (PMID 16972788)
- the compound inhibits the reaction [Tetrachlorodibenzodioxin results in increased activity of CYP1A1 protein] (PMID 1329656, 8390116)
- the compound inhibits the reaction [Tetrachlorodibenzodioxin results in increased expression of CYP1A1 mRNA] (PMID 1329656, 8390116)
- the compound promotes the reaction [ESR1 protein binds to CYP1A1 promoter] (PMID 16972788)
- the compound binds to and results in increased activity of ESR1 protein (PMID 16972788)
- the compound promotes the reaction [ESR1 protein binds to TFF1 promoter] (PMID 16972788)
- the compound promotes the reaction [[MIR335 mRNA binds to SOX4 3' UTR] which results in decreased expression of SOX4 mRNA] (PMID 22034498)

Compound: 6-methyl-1,3,8-trichlorodibenzofuran (MeSH C054923)
